ModelSEED model template for microbial. Each reaction is followed by the functional roles that bring it into a model.

H2O + O2 + Didemethylcitalopram => NH3 + H2O2 + Citalopram aldehyde (rxn34679; gapfilling)
O2 + Demethylcitalopram => Formate + H+ + Didemethylcitalopram (rxn34680; gapfilling)
NADPH + Oxidized flavoprotein (cytochrome P-450) => NADP + H+ + Reduced flavoprotein (cytochrome P-450) (rxn34693; gapfilling)
O2 + 2 H+ + Tegafur + Reduced flavoprotein (cytochrome P-450) => H2O + 5-FU + Succindialdehyde + Oxidized flavoprotein (cytochrome P-450) (rxn34694; gapfilling)
NADPH + 3-Oxostearoyl-[acp] <=> NADP + R-3-Hydroxyoctadecanoyl-acyl-carrierprotein- (rxn34699; gapfilling)
4 NADPH + O2 + Oxidizedferredoxin + Palmitoyl-ACP => 2 H2O + 4 NADP + 2 H+ + Reducedferredoxin + Hexadecenoyl-ACP (rxn34706; gapfilling)
4 NADPH + O2 + Oxidizedferredoxin + Stearoyl-[acyl-carrier protein] <=> 2 H2O + 4 NADP + Reducedferredoxin + cis-octadec-9-enoyl-[acyl-carrier protein] ((9Z)-n-C18:1) (rxn34707; gapfilling)
NADH + H+ + trans-octadec-2-enoyl-[acyl-carrier protein] <=> NAD + Stearoyl-[acyl-carrier protein] (rxn34713; gapfilling)
NADH + H+ + trans-3-cis-11-vacceoyl-[acyl-carrier protein] <=> NAD + cis-octadec-11-enoyl-[acyl-carrier protein] (rxn34714; gapfilling)
NADPH + H+ + trans-3-cis-11-vacceoyl-[acyl-carrier protein] <=> NADP + cis-octadec-11-enoyl-[acyl-carrier protein] (rxn34715; gapfilling)
H2O + cis-octadec-9-enoyl-[acyl-carrier protein] ((9Z)-n-C18:1) <=> H+ + ACP + octadecenoate (18:1(9Z)) (rxn34725; gapfilling)
H2O + cis-octadec-11-enoyl-[acyl-carrier protein] <=> ACP + octadecenoate (rxn34726; gapfilling)
ATP + ACP + octadecenoate (18:1(9Z)) <=> PPi + AMP + H+ + cis-octadec-9-enoyl-[acyl-carrier protein] ((9Z)-n-C18:1) (rxn34740; gapfilling)
ATP + Myristic acid + ACP <=> PPi + AMP + Myristoyl-ACPs (rxn34741; gapfilling)
ATP + ACP + octadecenoate <=> PPi + AMP + H+ + cis-octadec-11-enoyl-[acyl-carrier protein] (rxn34744; gapfilling)
ATP + ocdca + ACP => PPi + AMP + H+ + Stearoyl-[acyl-carrier protein] (rxn34745; gapfilling)
H2O + Oxidized flavoprotein (cytochrome P-450) + omega hydroxy dodecanoate (n-C12:0) => O2 + ddca + Reduced flavoprotein (cytochrome P-450) (rxn34748; gapfilling)
O2 + Myristic acid + Reduced flavoprotein (cytochrome P-450) <=> H2O + Oxidized flavoprotein (cytochrome P-450) + omega hydroxy tetradecanoate (n-C14:0) (rxn34749; gapfilling)
O2 + Palmitate + Reduced flavoprotein (cytochrome P-450) <=> H2O + Oxidized flavoprotein (cytochrome P-450) + omega hydroxy hexadecanoate (n-C16:0) (rxn34750; gapfilling)
O2 + Reduced flavoprotein (cytochrome P-450) + octadecenoate (18:1(9Z)) => H2O + Oxidized flavoprotein (cytochrome P-450) + omega hydroxy octadecenoate (18:1(9Z)) (rxn34751; gapfilling)
O2 + Reduced flavoprotein (cytochrome P-450) + linoleic acid (all cis C18:2) n-6 => H2O + Oxidized flavoprotein (cytochrome P-450) + omega hydroxy linoleate (18:2(9Z,12Z)) (rxn34752; gapfilling)
PPi + AMP + linoleic coenzyme A => ATP + CoA + linoleic acid (all cis C18:2) n-6 (rxn34753; gapfilling)
ATP + CoA + alpha-Linolenic acid, C18:3, n-3 => PPi + AMP + alpha-Linolenoyl-CoA (rxn34754; gapfilling)
alpha-D-Glucose <=> beta-D-Fructose (rxn34760; gapfilling)
D-Mannose <=> beta-D-Fructose (rxn34765; gapfilling)
H2O + Melibiose => Galactose + beta-D-Glucose (rxn34776; gapfilling)
H2O + Sucrose => beta-D-Glucose + beta-D-Fructose (rxn34784; gapfilling)
CoA + Triacylglycerol (16:0/18:1(11Z)/16:0) => Palmitoyl-CoA + 1,2-Diacyl-sn-glycerol (1-hexadecanoyl,2-(11Z)-octadecenoyl, 16:0/18:1(11Z)) (rxn34799; gapfilling)
octadecanoyl-CoA + 1,2-Diacyl-sn-glycerol (1-hexadecanoyl,2-(11Z)-octadecenoyl, 16:0/18:1(11Z)) => CoA + Triacylglycerol (16:0/18:1(11Z)/18:0) (rxn34800; gapfilling)
1,2-Diacyl-sn-glycerol (1-hexadecanoyl,2-(11Z)-octadecenoyl, 16:0/18:1(11Z)) + (11Z)-octadecenoyl-coa => CoA + Triacylglycerol (16:0/18:1(11Z)/18:1(11Z)) (rxn34801; gapfilling)
Oleoyl-CoA + 1,2-Diacyl-sn-glycerol (1-hexadecanoyl,2-(11Z)-octadecenoyl, 16:0/18:1(11Z)) => CoA + Triacylglycerol (16:0/18:1(11Z)/18:1(9Z)) (rxn34802; gapfilling)
1,2-Diacyl-sn-glycerol (1-hexadecanoyl,2-(11Z)-octadecenoyl, 16:0/18:1(11Z)) + pinolenyl-coa => CoA + Triacylglycerol (16:0/18:1(11Z)/18:3(5Z,9Z,12Z)) (rxn34803; gapfilling)
1,2-Diacyl-sn-glycerol (1-hexadecanoyl,2-(11Z)-octadecenoyl, 16:0/18:1(11Z)) + coniferonyl-coa => CoA + Triacylglycerol (16:0/18:1(11Z)/18:4(5Z,9Z,12Z,15Z)) (rxn34804; gapfilling)
CoA + Triacylglycerol (16:0/18:1(9Z)/16:0) => Palmitoyl-CoA + 1,2-Diacyl-sn-glycerol (1-hexadecanoyl,2-(9Z)-octadecenoyl, 16:0/18:1(9Z)) (rxn34805; gapfilling)
octadecanoyl-CoA + 1,2-Diacyl-sn-glycerol (1-hexadecanoyl,2-(9Z)-octadecenoyl, 16:0/18:1(9Z)) => CoA + Triacylglycerol (16:0/18:1(9Z)/18:0) (rxn34806; gapfilling)
1,2-Diacyl-sn-glycerol (1-hexadecanoyl,2-(9Z)-octadecenoyl, 16:0/18:1(9Z)) + (11Z)-octadecenoyl-coa => CoA + Triacylglycerol (16:0/18:1(9Z)/18:1(11Z)) (rxn34807; gapfilling)
Oleoyl-CoA + 1,2-Diacyl-sn-glycerol (1-hexadecanoyl,2-(9Z)-octadecenoyl, 16:0/18:1(9Z)) => CoA + Triacylglycerol (16:0/18:1(9Z)/18:1(9Z)) (rxn34808; gapfilling)
1,2-Diacyl-sn-glycerol (1-hexadecanoyl,2-(9Z)-octadecenoyl, 16:0/18:1(9Z)) + pinolenyl-coa => CoA + Triacylglycerol (16:0/18:1(9Z)/18:3(5Z,9Z,12Z)) (rxn34809; gapfilling)
1,2-Diacyl-sn-glycerol (1-hexadecanoyl,2-(9Z)-octadecenoyl, 16:0/18:1(9Z)) + coniferonyl-coa => CoA + Triacylglycerol (16:0/18:1(9Z)/18:4(5Z,9Z,12Z,15Z)) (rxn34810; gapfilling)
CoA + Triacylglycerol (18:0/18:1(9Z)/16:0) => Palmitoyl-CoA + 1,2-Diacyl-sn-glycerol (1-octadecanoyl,2-(9Z)-octadecenoyl, 18:0/18:1(9Z)) (rxn34811; gapfilling)
octadecanoyl-CoA + 1,2-Diacyl-sn-glycerol (1-octadecanoyl,2-(9Z)-octadecenoyl, 18:0/18:1(9Z)) => CoA + Triacylglycerol (18:0/18:1(9Z)/18:0) (rxn34812; gapfilling)
1,2-Diacyl-sn-glycerol (1-octadecanoyl,2-(9Z)-octadecenoyl, 18:0/18:1(9Z)) + (11Z)-octadecenoyl-coa => CoA + Triacylglycerol (18:0/18:1(9Z)/18:1(11Z)) (rxn34813; gapfilling)
Oleoyl-CoA + 1,2-Diacyl-sn-glycerol (1-octadecanoyl,2-(9Z)-octadecenoyl, 18:0/18:1(9Z)) => CoA + Triacylglycerol (18:0/18:1(9Z)/18:1(9Z)) (rxn34814; gapfilling)
1,2-Diacyl-sn-glycerol (1-octadecanoyl,2-(9Z)-octadecenoyl, 18:0/18:1(9Z)) + pinolenyl-coa => CoA + Triacylglycerol (18:0/18:1(9Z)/18:3(5Z,9Z,12Z)) (rxn34815; gapfilling)
1,2-Diacyl-sn-glycerol (1-octadecanoyl,2-(9Z)-octadecenoyl, 18:0/18:1(9Z)) + coniferonyl-coa => CoA + Triacylglycerol (18:0/18:1(9Z)/18:4(5Z,9Z,12Z,15Z)) (rxn34816; gapfilling)
CoA + Triacylglycerol (18:1(11Z)/18:1(11Z)/16:0) => Palmitoyl-CoA + 1,2-Diacyl-sn-glycerol (1,2-di-(11Z)-octadecenoyl, 18:1(11Z)/18:1(11Z)) (rxn34817; gapfilling)
octadecanoyl-CoA + 1,2-Diacyl-sn-glycerol (1,2-di-(11Z)-octadecenoyl, 18:1(11Z)/18:1(11Z)) => CoA + Triacylglycerol (18:1(11Z)/18:1(11Z)/18:0) (rxn34818; gapfilling)
1,2-Diacyl-sn-glycerol (1,2-di-(11Z)-octadecenoyl, 18:1(11Z)/18:1(11Z)) + (11Z)-octadecenoyl-coa => CoA + Triacylglycerol (18:1(11Z)/18:1(11Z)/18:1(11Z)) (rxn34819; gapfilling)
Oleoyl-CoA + 1,2-Diacyl-sn-glycerol (1,2-di-(11Z)-octadecenoyl, 18:1(11Z)/18:1(11Z)) => CoA + Triacylglycerol (18:1(11Z)/18:1(11Z)/18:1(9Z)) (rxn34820; gapfilling)
1,2-Diacyl-sn-glycerol (1,2-di-(11Z)-octadecenoyl, 18:1(11Z)/18:1(11Z)) + pinolenyl-coa => CoA + Triacylglycerol (18:1(11Z)/18:1(11Z)/18:3(5Z,9Z,12Z)) (rxn34821; gapfilling)
1,2-Diacyl-sn-glycerol (1,2-di-(11Z)-octadecenoyl, 18:1(11Z)/18:1(11Z)) + coniferonyl-coa => CoA + Triacylglycerol (18:1(11Z)/18:1(11Z)/18:4(5Z,9Z,12Z,15Z)) (rxn34822; gapfilling)
CoA + Triacylglycerol (18:1(11Z)/18:1(9Z)/16:0) => Palmitoyl-CoA + 1,2-Diacyl-sn-glycerol (1-(11Z)-octadecenoyl,2-(9Z)-octadecenoyl, 18:1(11Z)/18:1(9Z)) (rxn34823; gapfilling)
octadecanoyl-CoA + 1,2-Diacyl-sn-glycerol (1-(11Z)-octadecenoyl,2-(9Z)-octadecenoyl, 18:1(11Z)/18:1(9Z)) => CoA + Triacylglycerol (18:1(11Z)/18:1(9Z)/18:0) (rxn34824; gapfilling)
1,2-Diacyl-sn-glycerol (1-(11Z)-octadecenoyl,2-(9Z)-octadecenoyl, 18:1(11Z)/18:1(9Z)) + (11Z)-octadecenoyl-coa => CoA + Triacylglycerol (18:1(11Z)/18:1(9Z)/18:1(11Z)) (rxn34825; gapfilling)
Oleoyl-CoA + 1,2-Diacyl-sn-glycerol (1-(11Z)-octadecenoyl,2-(9Z)-octadecenoyl, 18:1(11Z)/18:1(9Z)) => CoA + Triacylglycerol (18:1(11Z)/18:1(9Z)/18:1(9Z)) (rxn34826; gapfilling)
1,2-Diacyl-sn-glycerol (1-(11Z)-octadecenoyl,2-(9Z)-octadecenoyl, 18:1(11Z)/18:1(9Z)) + pinolenyl-coa => CoA + Triacylglycerol (18:1(11Z)/18:1(9Z)/18:3(5Z,9Z,12Z)) (rxn34827; gapfilling)
1,2-Diacyl-sn-glycerol (1-(11Z)-octadecenoyl,2-(9Z)-octadecenoyl, 18:1(11Z)/18:1(9Z)) + coniferonyl-coa => CoA + Triacylglycerol (18:1(11Z)/18:1(9Z)/18:4(5Z,9Z,12Z,15Z)) (rxn34828; gapfilling)
CoA + Triacylglycerol (18:1(9Z)/18:1(11Z)/16:0) => Palmitoyl-CoA + 1,2-Diacyl-sn-glycerol (1-(9Z)-octadecenoyl,2-(11Z)-octadecenoyl, 18:1(9Z)/18:1(11Z)) (rxn34829; gapfilling)
octadecanoyl-CoA + 1,2-Diacyl-sn-glycerol (1-(9Z)-octadecenoyl,2-(11Z)-octadecenoyl, 18:1(9Z)/18:1(11Z)) => CoA + Triacylglycerol (18:1(9Z)/18:1(11Z)/18:0) (rxn34830; gapfilling)
1,2-Diacyl-sn-glycerol (1-(9Z)-octadecenoyl,2-(11Z)-octadecenoyl, 18:1(9Z)/18:1(11Z)) + (11Z)-octadecenoyl-coa => CoA + Triacylglycerol (18:1(9Z)/18:1(11Z)/18:1(11Z)) (rxn34831; gapfilling)
Oleoyl-CoA + 1,2-Diacyl-sn-glycerol (1-(9Z)-octadecenoyl,2-(11Z)-octadecenoyl, 18:1(9Z)/18:1(11Z)) => CoA + Triacylglycerol (18:1(9Z)/18:1(11Z)/18:1(9Z)) (rxn34832; gapfilling)
1,2-Diacyl-sn-glycerol (1-(9Z)-octadecenoyl,2-(11Z)-octadecenoyl, 18:1(9Z)/18:1(11Z)) + pinolenyl-coa => CoA + Triacylglycerol (18:1(9Z)/18:1(11Z)/18:3(5Z,9Z,12Z)) (rxn34833; gapfilling)
1,2-Diacyl-sn-glycerol (1-(9Z)-octadecenoyl,2-(11Z)-octadecenoyl, 18:1(9Z)/18:1(11Z)) + coniferonyl-coa => CoA + Triacylglycerol (18:1(9Z)/18:1(11Z)/18:4(5Z,9Z,12Z,15Z)) (rxn34834; gapfilling)
CoA + Triacylglycerol (18:1(9Z)/18:1(9Z)/16:0) => Palmitoyl-CoA + 1,2-Diacyl-sn-glycerol (1,2-di-(9Z)-octadecenoyl, 18:1(9Z)/18:1(9Z)) (rxn34835; gapfilling)
octadecanoyl-CoA + 1,2-Diacyl-sn-glycerol (1,2-di-(9Z)-octadecenoyl, 18:1(9Z)/18:1(9Z)) => CoA + Triacylglycerol (18:1(9Z)/18:1(9Z)/18:0) (rxn34836; gapfilling)
1,2-Diacyl-sn-glycerol (1,2-di-(9Z)-octadecenoyl, 18:1(9Z)/18:1(9Z)) + (11Z)-octadecenoyl-coa => CoA + Triacylglycerol (18:1(9Z)/18:1(9Z)/18:1(11Z)) (rxn34837; gapfilling)
Oleoyl-CoA + 1,2-Diacyl-sn-glycerol (1,2-di-(9Z)-octadecenoyl, 18:1(9Z)/18:1(9Z)) => CoA + Triacylglycerol (18:1(9Z)/18:1(9Z)/18:1(9Z)) (rxn34838; gapfilling)
1,2-Diacyl-sn-glycerol (1,2-di-(9Z)-octadecenoyl, 18:1(9Z)/18:1(9Z)) + pinolenyl-coa => CoA + Triacylglycerol (18:1(9Z)/18:1(9Z)/18:3(5Z,9Z,12Z)) (rxn34839; gapfilling)
1,2-Diacyl-sn-glycerol (1,2-di-(9Z)-octadecenoyl, 18:1(9Z)/18:1(9Z)) + coniferonyl-coa => CoA + Triacylglycerol (18:1(9Z)/18:1(9Z)/18:4(5Z,9Z,12Z,15Z)) (rxn34840; gapfilling)
H+ + 5-Methylthioadenosine + diacylglycerolhomoserine (16:0/18:1(11Z)) => S-Adenosyl-L-methionine + 1,2-Diacyl-sn-glycerol (1-hexadecanoyl,2-(11Z)-octadecenoyl, 16:0/18:1(11Z)) (rxn34841; gapfilling)
H+ + 5-Methylthioadenosine + diacylglycerolhomoserine (16:0/18:1(9Z)) => S-Adenosyl-L-methionine + 1,2-Diacyl-sn-glycerol (1-hexadecanoyl,2-(9Z)-octadecenoyl, 16:0/18:1(9Z)) (rxn34842; gapfilling)
H+ + 5-Methylthioadenosine + diacylglycerolhomoserine (18:1(11Z)/18:1(11Z)) => S-Adenosyl-L-methionine + 1,2-Diacyl-sn-glycerol (1,2-di-(11Z)-octadecenoyl, 18:1(11Z)/18:1(11Z)) (rxn34843; gapfilling)
H+ + 5-Methylthioadenosine + diacylglycerolhomoserine (18:1(11Z)/18:1(9Z)) => S-Adenosyl-L-methionine + 1,2-Diacyl-sn-glycerol (1-(11Z)-octadecenoyl,2-(9Z)-octadecenoyl, 18:1(11Z)/18:1(9Z)) (rxn34844; gapfilling)
H+ + 5-Methylthioadenosine + diacylglycerolhomoserine (18:1(9Z)/18:1(11Z)) => S-Adenosyl-L-methionine + 1,2-Diacyl-sn-glycerol (1-(9Z)-octadecenoyl,2-(11Z)-octadecenoyl, 18:1(9Z)/18:1(11Z)) (rxn34845; gapfilling)
H+ + 5-Methylthioadenosine + diacylglycerolhomoserine (18:1(9Z)/18:1(9Z)) => S-Adenosyl-L-methionine + 1,2-Diacyl-sn-glycerol (1,2-di-(9Z)-octadecenoyl, 18:1(9Z)/18:1(9Z)) (rxn34846; gapfilling)
1-hexadecanoyl-sn-glycerol 3-phosphate + cis-octadec-9-enoyl-[acyl-carrier protein] ((9Z)-n-C18:1) <=> 1-Hexadecanoyl-2-(9Z-octadecenoyl)-sn-glycero-3-phosphate + ACP (rxn34847; gapfilling)
1-octadecanoyl-sn-glycerol 3-phosphate + cis-octadec-9-enoyl-[acyl-carrier protein] ((9Z)-n-C18:1) <=> ACP + 1-octadecanoyl,2-(9Z)-octadecenoyl-sn-glycerol 3-phosphate (rxn34849; gapfilling)
Palmitoyl-ACP + 1-octadec-11-enoyl-sn-glycerol 3-phosphate <=> ACP + 1-(11Z)-octadecenoyl,2-hexadecanoyl-sn-glycerol 3-phosphate (rxn34850; gapfilling)
1-octadec-11-enoyl-sn-glycerol 3-phosphate + cis-octadec-9-enoyl-[acyl-carrier protein] ((9Z)-n-C18:1) <=> ACP + 1-(11Z)-octadecenoyl,2-(9Z)-octadecenoyl-sn-glycerol 3-phosphate (rxn34851; gapfilling)
Palmitoyl-ACP + 1-octadec-9-enoyl-sn-glycerol 3-phosphate <=> ACP + 1-(9Z)-octadecenoyl,2-hexadecanoyl-sn-glycerol 3-phosphate (rxn34852; gapfilling)
Hexadecenoyl-ACP + 1-octadec-9-enoyl-sn-glycerol 3-phosphate <=> ACP + 1-(9Z)-octadecenoyl,2-(9Z)-hexadecenoyl-sn-glycerol 3-phosphate (rxn34853; gapfilling)
cis-octadec-11-enoyl-[acyl-carrier protein] + 1-octadec-9-enoyl-sn-glycerol 3-phosphate <=> ACP + 1-(9Z)-octadecenoyl,2-(11Z)-octadecenoyl-sn-glycerol 3-phosphate (rxn34854; gapfilling)
1-octadec-9-enoyl-sn-glycerol 3-phosphate + cis-octadec-9-enoyl-[acyl-carrier protein] ((9Z)-n-C18:1) <=> ACP + 1,2-di-(9Z)-octadecenoyl-sn-glycerol 3-phosphate (rxn34855; gapfilling)
1-hexadecanoyl-sn-glycerol 3-phosphate + (11Z)-octadecenoyl-coa => CoA + 1-hexadecanoyl,2-(11Z)-octadecenoyl-sn-glycerol 3-phosphate (rxn34856; gapfilling)
Oleoyl-CoA + 1-hexadecanoyl-sn-glycerol 3-phosphate => CoA + H+ + 1-Hexadecanoyl-2-(9Z-octadecenoyl)-sn-glycero-3-phosphate (rxn34857; gapfilling)
CoA + 1-octadecanoyl,2-(9Z)-octadecenoyl-sn-glycerol 3-phosphate => Oleoyl-CoA + 1-octadecanoyl-sn-glycerol 3-phosphate (rxn34858; gapfilling)
CoA + 1-(11Z)-octadecenoyl,2-hexadecanoyl-sn-glycerol 3-phosphate => Palmitoyl-CoA + 1-octadec-11-enoyl-sn-glycerol 3-phosphate (rxn34859; gapfilling)
1-octadec-11-enoyl-sn-glycerol 3-phosphate + (11Z)-octadecenoyl-coa => CoA + 1-(11Z)-octadecenoyl,2-(11Z)-octadecenoyl-sn-glycerol 3-phosphate (rxn34860; gapfilling)
Oleoyl-CoA + 1-octadec-11-enoyl-sn-glycerol 3-phosphate => CoA + 1-(11Z)-octadecenoyl,2-(9Z)-octadecenoyl-sn-glycerol 3-phosphate (rxn34861; gapfilling)
CoA + 1-(9Z)-octadecenoyl,2-hexadecanoyl-sn-glycerol 3-phosphate => Palmitoyl-CoA + 1-octadec-9-enoyl-sn-glycerol 3-phosphate (rxn34862; gapfilling)
1-octadec-9-enoyl-sn-glycerol 3-phosphate + (11Z)-octadecenoyl-coa => CoA + 1-(9Z)-octadecenoyl,2-(11Z)-octadecenoyl-sn-glycerol 3-phosphate (rxn34863; gapfilling)
Oleoyl-CoA + 1-octadec-9-enoyl-sn-glycerol 3-phosphate => CoA + 1,2-di-(9Z)-octadecenoyl-sn-glycerol 3-phosphate (rxn34864; gapfilling)
2 NADH + O2 + 2 H+ + 2'-O-all-cis-5,9,12,15-octadecatetraenoyl-sulfoquinovosyldiacylglycerol (2'-18:4(5,9,12,15)/18:1(9Z)/16:0) => 2 H2O + 2 NAD + 2'-O-all-cis-5,9,12,15-octadecatetraenoyl-sulfoquinovosyldiacylglycerol (2'-18:4(5,9,12,15)/18:2(9Z,12Z)/16:0) (rxn34865; gapfilling)
2 NADH + O2 + 2 H+ + 2'-O-all-cis-5,9,12,15-octadecatetraenoyl-sulfoquinovosyldiacylglycerol (2'-18:4(5,9,12,15)/18:2(9Z,12Z)/16:0) => 2 H2O + 2 NAD + 2'-O-all-cis-5,9,12,15-octadecatetraenoyl-sulfoquinovosyldiacylglycerol (2'-18:4(5,9,12,15)/18:3(9Z,12Z,15Z)/16:0) (rxn34866; gapfilling)
2 NADH + O2 + 2 H+ + 2'-O-all-cis-5,9,12-octadecatrienoyl-sulfoquinovosyldiacylglycerol (2'-18:3(5,9,12)/18:1(9Z)/16:0) => 2 H2O + 2 NAD + 2'-O-all-cis-5,9,12-octadecatrienoyl-sulfoquinovosyldiacylglycerol (2'-18:3(5,9,12)/18:2(9Z,12Z)/16:0) (rxn34867; gapfilling)
2 NADH + O2 + 2 H+ + 2'-O-all-cis-5,9,12-octadecatrienoyl-sulfoquinovosyldiacylglycerol (2'-18:3(5,9,12)/18:2(9Z,12Z)/16:0) => 2 H2O + 2 NAD + 2'-O-all-cis-5,9,12-octadecatrienoyl-sulfoquinovosyldiacylglycerol (2'-18:3(5,9,12)/18:3(9Z,12Z,15Z)/16:0) (rxn34868; gapfilling)
H+ + octadecenoate + 1-monoacylglycerol (16:0) => H2O + 1,2-Diacyl-sn-glycerol (1-hexadecanoyl,2-(11Z)-octadecenoyl, 16:0/18:1(11Z)) (rxn34869; gapfilling)
H+ + 1-monoacylglycerol (16:0) + octadecenoate (18:1(9Z)) => H2O + 1,2-Diacyl-sn-glycerol (1-hexadecanoyl,2-(9Z)-octadecenoyl, 16:0/18:1(9Z)) (rxn34870; gapfilling)
H+ + 1-monoacylglycerol (18:0) + octadecenoate (18:1(9Z)) => H2O + 1,2-Diacyl-sn-glycerol (1-octadecanoyl,2-(9Z)-octadecenoyl, 18:0/18:1(9Z)) (rxn34871; gapfilling)
H+ + octadecenoate + 1-monoacylglycerol (18:1(11Z)) => H2O + 1,2-Diacyl-sn-glycerol (1,2-di-(11Z)-octadecenoyl, 18:1(11Z)/18:1(11Z)) (rxn34872; gapfilling)
H+ + 1-monoacylglycerol (18:1(11Z)) + octadecenoate (18:1(9Z)) => H2O + 1,2-Diacyl-sn-glycerol (1-(11Z)-octadecenoyl,2-(9Z)-octadecenoyl, 18:1(11Z)/18:1(9Z)) (rxn34873; gapfilling)
H+ + octadecenoate + 1-monoacylglycerol (18:1(9Z)) => H2O + 1,2-Diacyl-sn-glycerol (1-(9Z)-octadecenoyl,2-(11Z)-octadecenoyl, 18:1(9Z)/18:1(11Z)) (rxn34874; gapfilling)
H+ + 1-monoacylglycerol (18:1(9Z)) + octadecenoate (18:1(9Z)) => H2O + 1,2-Diacyl-sn-glycerol (1,2-di-(9Z)-octadecenoyl, 18:1(9Z)/18:1(9Z)) (rxn34875; gapfilling)
ADP + H+ + 1-hexadecanoyl,2-(11Z)-octadecenoyl-sn-glycerol 3-phosphate => ATP + 1,2-Diacyl-sn-glycerol (1-hexadecanoyl,2-(11Z)-octadecenoyl, 16:0/18:1(11Z)) (rxn34876; gapfilling)
ATP + 1,2-Diacyl-sn-glycerol (1-hexadecanoyl,2-(9Z)-octadecenoyl, 16:0/18:1(9Z)) => ADP + H+ + 1-Hexadecanoyl-2-(9Z-octadecenoyl)-sn-glycero-3-phosphate (rxn34877; gapfilling)
ADP + H+ + 1-octadecanoyl,2-(9Z)-octadecenoyl-sn-glycerol 3-phosphate => ATP + 1,2-Diacyl-sn-glycerol (1-octadecanoyl,2-(9Z)-octadecenoyl, 18:0/18:1(9Z)) (rxn34880; gapfilling)
ADP + H+ + 1-(11Z)-octadecenoyl,2-(11Z)-octadecenoyl-sn-glycerol 3-phosphate => ATP + 1,2-Diacyl-sn-glycerol (1,2-di-(11Z)-octadecenoyl, 18:1(11Z)/18:1(11Z)) (rxn34882; gapfilling)
ADP + H+ + 1-(11Z)-octadecenoyl,2-hexadecanoyl-sn-glycerol 3-phosphate => ATP + 1,2-Diacyl-sn-glycerol (1-(11Z)-octadecenoyl,2-hexadecanoyl, 18:1(11Z)/16:0) (rxn34883; gapfilling)
ADP + H+ + 1-(11Z)-octadecenoyl,2-(9Z)-octadecenoyl-sn-glycerol 3-phosphate => ATP + 1,2-Diacyl-sn-glycerol (1-(11Z)-octadecenoyl,2-(9Z)-octadecenoyl, 18:1(11Z)/18:1(9Z)) (rxn34884; gapfilling)
ADP + H+ + 1-(9Z)-octadecenoyl,2-hexadecanoyl-sn-glycerol 3-phosphate => ATP + 1,2-Diacyl-sn-glycerol (1-(9Z)-octadecenoyl,2-hexadecanoyl, 18:1(9Z)/16:0) (rxn34886; gapfilling)
ADP + H+ + 1-(9Z)-octadecenoyl,2-(9Z)-hexadecenoyl-sn-glycerol 3-phosphate => ATP + 1,2-Diacyl-sn-glycerol (1-(9Z)-octadecenoyl,2-(9Z)-hexadecenoyl, 18:1(9Z)/16:1(9Z)) (rxn34887; gapfilling)
ADP + H+ + 1-(9Z)-octadecenoyl,2-(11Z)-octadecenoyl-sn-glycerol 3-phosphate => ATP + 1,2-Diacyl-sn-glycerol (1-(9Z)-octadecenoyl,2-(11Z)-octadecenoyl, 18:1(9Z)/18:1(11Z)) (rxn34888; gapfilling)
ADP + H+ + 1,2-di-(9Z)-octadecenoyl-sn-glycerol 3-phosphate => ATP + 1,2-Diacyl-sn-glycerol (1,2-di-(9Z)-octadecenoyl, 18:1(9Z)/18:1(9Z)) (rxn34890; gapfilling)
4 NADPH + O2 + Oxidizedferredoxin + Digalactosyldiacylglycerol (1-(9Z)-octadecenoyl,2-(7Z,10Z)-hexadecadienoyl, 18:1(9Z)/16:2(7Z,10Z)) => 2 H2O + 4 NADP + Reducedferredoxin + Digalactosyldiacylglycerol (1-(9Z)-octadecenoyl,2-(4Z,7Z,10Z)-hexadecatrienoyl, 18:1(9Z)/16:3(4Z,7Z,10Z)) (rxn34892; gapfilling)
4 NADPH + O2 + Oxidizedferredoxin + Digalactosyldiacylglycerol (1-(9Z,12Z)-octadecadienoyl,2-(7Z,10Z)-hexadecadienoyl, 18:2(9Z,12Z)/16:2(7Z,10Z)) => 2 H2O + 4 NADP + Reducedferredoxin + Digalactosyldiacylglycerol (1-(9Z,12Z)-octadecadienoyl,2-(4Z,7Z,10Z)-hexadecatrienoyl, 18:2(9Z,12Z)/16:3(4Z,7Z,10Z)) (rxn34893; gapfilling)
4 NADPH + O2 + Oxidizedferredoxin + Digalactosyldiacylglycerol (1-(9Z,12Z,15Z)-octadecatrienoyl,2-(7Z,10Z)-hexadecadienoyl, 18:3(9Z,12Z,15Z)/16:2(7Z,10Z)) => 2 H2O + 4 NADP + Reducedferredoxin + Digalactosyldiacylglycerol (1-(9Z,12Z,15Z)-octadecatrienoyl,2-(4Z,7Z,10Z)-hexadecatrienoyl, 18:3(9Z,12Z,15Z)/16:3(4Z,7Z,10Z)) (rxn34894; gapfilling)
4 NADPH + O2 + Oxidizedferredoxin + Digalactosyldiacylglycerol (1-(9Z,12Z,15Z)-octadecatrienoyl,2-(4Z,7Z,10Z)-hexadecatrienoyl, 18:3(9Z,12Z,15Z)/16:3(4Z,7Z,10Z)) => 2 H2O + 4 NADP + Reducedferredoxin + Digalactosyldiacylglycerol (1-(9Z,12Z,15Z)-octadecatrienoyl,2-(4Z,7Z,10Z,13Z)-hexadecatetraenoyl, 18:3(9Z,12Z,15Z)/16:4(4Z,7Z,10Z,13Z)) (rxn34895; gapfilling)
4 NADPH + O2 + Oxidizedferredoxin + Digalactosyldiacylglycerol (1-(9Z)-octadecenoyl,2-hexadecanoyl, 18:1(9Z)/16:0) => 2 H2O + 4 NADP + Reducedferredoxin + Digalactosyldiacylglycerol (1-(9Z)-octadecenoyl,2-(7Z)-hexadecenoyl, 18:1(9Z)/16:1(7Z)) (rxn34896; gapfilling)
4 NADPH + O2 + Oxidizedferredoxin + Digalactosyldiacylglycerol (1-(9Z,12Z)-octadecadienoyl,2-hexadecanoyl, 18:2(9Z,12Z)/16:0) => 2 H2O + 4 NADP + Reducedferredoxin + Digalactosyldiacylglycerol (1-(9Z,12Z)-octadecadienoyl,2-(7Z)-hexadecenoyl, 18:2(9Z,12Z)/16:1(7Z)) (rxn34897; gapfilling)
H2O + Digalactosyldiacylglycerol (1-(9Z)-octadecenoyl,2-hexadecanoyl, 18:1(9Z)/16:0) => Galactose + Monogalactosyldiacylglycerol (1-(9Z)-octadecenoyl,2-hexadecanoyl, 18:1(9Z)/16:0) (rxn34898; gapfilling)
H2O + Digalactosyldiacylglycerol (1-(9Z)-octadecenoyl,2-(7Z)-hexadecenoyl, 18:1(9Z)/16:1(7Z)) => Galactose + Monogalactosyldiacylglycerol (1-(9Z)-octadecenoyl,2-(7Z)-hexadecenoyl, 18:1(9Z)/16:1(7Z)) (rxn34899; gapfilling)
H2O + Digalactosyldiacylglycerol (1-(9Z)-octadecenoyl,2-(9Z)-hexadecenoyl, 18:1(9Z)/16:1(9Z)) => Galactose + Monogalactosyldiacylglycerol (1-(9Z)-octadecenoyl,2-(9Z)-hexadecenoyl, 18:1(9Z)/16:1(9Z)) (rxn34900; gapfilling)
H2O + Digalactosyldiacylglycerol (1-(9Z)-octadecenoyl,2-(7Z,10Z)-hexadecadienoyl, 18:1(9Z)/16:2(7Z,10Z)) => Galactose + Monogalactosyldiacylglycerol (1-(9Z)-octadecenoyl,2-(7Z,10Z)-hexadecadienoyl, 18:1(9Z)/16:2(7Z,10Z)) (rxn34901; gapfilling)
H2O + Digalactosyldiacylglycerol (1-(9Z)-octadecenoyl,2-(7Z,10Z,13Z)-hexadecatrienoyl, 18:1(9Z)/16:3(7Z,10Z,13Z)) => Galactose + Monogalactosyldiacylglycerol (1-(9Z)-octadecenoyl,2-(7Z,10Z,13Z)-hexadecatrienoyl, 18:1(9Z)/16:3(7Z,10Z,13Z)) (rxn34902; gapfilling)
H2O + Digalactosyldiacylglycerol (1-(9Z,12Z)-octadecadienoyl,2-hexadecanoyl, 18:2(9Z,12Z)/16:0) => Galactose + Monogalactosyldiacylglycerol (1-(9Z,12Z)-octadecadienoyl,2-hexadecanoyl, 18:2(9Z,12Z)/16:0) (rxn34903; gapfilling)
H2O + Digalactosyldiacylglycerol (1-(9Z,12Z)-octadecadienoyl,2-(7Z)-hexadecenoyl, 18:2(9Z,12Z)/16:1(7Z)) => Galactose + Monogalactosyldiacylglycerol (1-(9Z,12Z)-octadecadienoyl,2-(7Z)-hexadecenoyl, 18:2(9Z,12Z)/16:1(7Z)) (rxn34904; gapfilling)
H2O + Digalactosyldiacylglycerol (1-(9Z,12Z)-octadecadienoyl,2-(9Z)-hexadecenoyl, 18:2(9Z,12Z)/16:1(9Z)) => Galactose + Monogalactosyldiacylglycerol (1-(9Z,12Z)-octadecadienoyl,2-(9Z)-hexadecenoyl, 18:2(9Z,12Z)/16:1(9Z)) (rxn34905; gapfilling)
H2O + Digalactosyldiacylglycerol (1-(9Z,12Z)-octadecadienoyl,2-(7Z,10Z)-hexadecadienoyl, 18:2(9Z,12Z)/16:2(7Z,10Z)) => Galactose + Monogalactosyldiacylglycerol (1-(9Z,12Z)-octadecadienoyl,2-(7Z,10Z)-hexadecadienoyl, 18:2(9Z,12Z)/16:2(7Z,10Z)) (rxn34906; gapfilling)
H2O + Digalactosyldiacylglycerol (1-(9Z,12Z)-octadecadienoyl,2-(4Z,7Z,10Z)-hexadecatrienoyl, 18:2(9Z,12Z)/16:3(4Z,7Z,10Z)) => Galactose + Monogalactosyldiacylglycerol (1-(9Z,12Z)-octadecadienoyl,2-(4Z,7Z,10Z)-hexadecatrienoyl, 18:2(9Z,12Z)/16:3(4Z,7Z,10Z)) (rxn34907; gapfilling)
H2O + Digalactosyldiacylglycerol (1-(9Z,12Z)-octadecadienoyl,2-(7Z,10Z,13Z)-hexadecatrienoyl, 18:2(9Z,12Z)/16:3(7Z,10Z,13Z)) => Galactose + Monogalactosyldiacylglycerol (1-(9Z,12Z)-octadecadienoyl,2-(7Z,10Z,13Z)-hexadecatrienoyl, 18:2(9Z,12Z)/16:3(7Z,10Z,13Z)) (rxn34908; gapfilling)
H2O + Digalactosyldiacylglycerol (1-(9Z,12Z,15Z)-octadecatrienoyl,2-hexadecanoyl, 18:3(9Z,12Z,15Z)/16:0) => Galactose + Monogalactosyldiacylglycerol (1-(9Z,12Z,15Z)-octadecatrienoyl,2-hexadecanoyl, 18:3(9Z,12Z,15Z)/16:0) (rxn34909; gapfilling)
H2O + Digalactosyldiacylglycerol (1-(9Z,12Z,15Z)-octadecatrienoyl,2-(7Z,10Z)-hexadecadienoyl, 18:3(9Z,12Z,15Z)/16:2(7Z,10Z)) => Galactose + Monogalactosyldiacylglycerol (1-(9Z,12Z,15Z)-octadecatrienoyl,2-(7Z,10Z)-hexadecadienoyl, 18:3(9Z,12Z,15Z)/16:2(7Z,10Z)) (rxn34910; gapfilling)
H2O + Digalactosyldiacylglycerol (1-(9Z,12Z,15Z)-octadecatrienoyl,2-(4Z,7Z,10Z)-hexadecatrienoyl, 18:3(9Z,12Z,15Z)/16:3(4Z,7Z,10Z)) => Galactose + Monogalactosyldiacylglycerol (1-(9Z,12Z,15Z)-octadecatrienoyl,2-(4Z,7Z,10Z)-hexadecatrienoyl, 18:3(9Z,12Z,15Z)/16:3(4Z,7Z,10Z)) (rxn34911; gapfilling)
H2O + Digalactosyldiacylglycerol (1-(9Z,12Z,15Z)-octadecatrienoyl,2-(7Z,10Z,13Z)-hexadecatrienoyl, 18:3(9Z,12Z,15Z)/16:3(7Z,10Z,13Z)) => Galactose + Monogalactosyldiacylglycerol (1-(9Z,12Z,15Z)-octadecatrienoyl,2-(7Z,10Z,13Z)-hexadecatrienoyl, 18:3(9Z,12Z,15Z)/16:3(7Z,10Z,13Z)) (rxn34912; gapfilling)
H2O + Digalactosyldiacylglycerol (1-(9Z,12Z,15Z)-octadecatrienoyl,2-(4Z,7Z,10Z,13Z)-hexadecatetraenoyl, 18:3(9Z,12Z,15Z)/16:4(4Z,7Z,10Z,13Z)) => Galactose + Monogalactosyldiacylglycerol (1-(9Z,12Z,15Z)-octadecatrienoyl,2-(4Z,7Z,10Z,13Z)-hexadecatetraenoyl, 18:3(9Z,12Z,15Z)/16:4(4Z,7Z,10Z,13Z)) (rxn34913; gapfilling)
UDP + H+ + Digalactosyldiacylglycerol (1-(9Z)-octadecenoyl,2-hexadecanoyl, 18:1(9Z)/16:0) => UDP-galactose + Monogalactosyldiacylglycerol (1-(9Z)-octadecenoyl,2-hexadecanoyl, 18:1(9Z)/16:0) (rxn34914; gapfilling)
UDP + H+ + Digalactosyldiacylglycerol (1-(9Z)-octadecenoyl,2-(9Z)-hexadecenoyl, 18:1(9Z)/16:1(9Z)) => UDP-galactose + Monogalactosyldiacylglycerol (1-(9Z)-octadecenoyl,2-(9Z)-hexadecenoyl, 18:1(9Z)/16:1(9Z)) (rxn34915; gapfilling)
4 NADPH + O2 + Oxidizedferredoxin + Digalactosyldiacylglycerol (1-(9Z)-octadecenoyl,2-(7Z,10Z)-hexadecadienoyl, 18:1(9Z)/16:2(7Z,10Z)) => 2 H2O + 4 NADP + Reducedferredoxin + Digalactosyldiacylglycerol (1-(9Z)-octadecenoyl,2-(7Z,10Z,13Z)-hexadecatrienoyl, 18:1(9Z)/16:3(7Z,10Z,13Z)) (rxn34916; gapfilling)
4 NADPH + O2 + Oxidizedferredoxin + Digalactosyldiacylglycerol (1-(9Z,12Z)-octadecadienoyl,2-(7Z,10Z)-hexadecadienoyl, 18:2(9Z,12Z)/16:2(7Z,10Z)) => 2 H2O + 4 NADP + Reducedferredoxin + Digalactosyldiacylglycerol (1-(9Z,12Z)-octadecadienoyl,2-(7Z,10Z,13Z)-hexadecatrienoyl, 18:2(9Z,12Z)/16:3(7Z,10Z,13Z)) (rxn34917; gapfilling)
4 NADPH + O2 + Oxidizedferredoxin + Digalactosyldiacylglycerol (1-(9Z,12Z)-octadecadienoyl,2-hexadecanoyl, 18:2(9Z,12Z)/16:0) => 2 H2O + 4 NADP + Reducedferredoxin + Digalactosyldiacylglycerol (1-(9Z,12Z,15Z)-octadecatrienoyl,2-hexadecanoyl, 18:3(9Z,12Z,15Z)/16:0) (rxn34918; gapfilling)
4 NADPH + O2 + Oxidizedferredoxin + Digalactosyldiacylglycerol (1-(9Z,12Z)-octadecadienoyl,2-(7Z,10Z)-hexadecadienoyl, 18:2(9Z,12Z)/16:2(7Z,10Z)) => 2 H2O + 4 NADP + Reducedferredoxin + Digalactosyldiacylglycerol (1-(9Z,12Z,15Z)-octadecatrienoyl,2-(7Z,10Z)-hexadecadienoyl, 18:3(9Z,12Z,15Z)/16:2(7Z,10Z)) (rxn34919; gapfilling)
4 NADPH + O2 + Oxidizedferredoxin + Digalactosyldiacylglycerol (1-(9Z,12Z)-octadecadienoyl,2-(4Z,7Z,10Z)-hexadecatrienoyl, 18:2(9Z,12Z)/16:3(4Z,7Z,10Z)) => 2 H2O + 4 NADP + Reducedferredoxin + Digalactosyldiacylglycerol (1-(9Z,12Z,15Z)-octadecatrienoyl,2-(4Z,7Z,10Z)-hexadecatrienoyl, 18:3(9Z,12Z,15Z)/16:3(4Z,7Z,10Z)) (rxn34920; gapfilling)
4 NADPH + O2 + Oxidizedferredoxin + Digalactosyldiacylglycerol (1-(9Z,12Z)-octadecadienoyl,2-(7Z,10Z,13Z)-hexadecatrienoyl, 18:2(9Z,12Z)/16:3(7Z,10Z,13Z)) => 2 H2O + 4 NADP + Reducedferredoxin + Digalactosyldiacylglycerol (1-(9Z,12Z,15Z)-octadecatrienoyl,2-(7Z,10Z,13Z)-hexadecatrienoyl, 18:3(9Z,12Z,15Z)/16:3(7Z,10Z,13Z)) (rxn34921; gapfilling)
4 NADPH + O2 + Oxidizedferredoxin + Digalactosyldiacylglycerol (1-(9Z,12Z,15Z)-octadecatrienoyl,2-(7Z,10Z)-hexadecadienoyl, 18:3(9Z,12Z,15Z)/16:2(7Z,10Z)) => 2 H2O + 4 NADP + Reducedferredoxin + Digalactosyldiacylglycerol (1-(9Z,12Z,15Z)-octadecatrienoyl,2-(7Z,10Z,13Z)-hexadecatrienoyl, 18:3(9Z,12Z,15Z)/16:3(7Z,10Z,13Z)) (rxn34922; gapfilling)
4 NADPH + O2 + Oxidizedferredoxin + Digalactosyldiacylglycerol (1-(9Z,12Z,15Z)-octadecatrienoyl,2-(7Z,10Z,13Z)-hexadecatrienoyl, 18:3(9Z,12Z,15Z)/16:3(7Z,10Z,13Z)) => 2 H2O + 4 NADP + Reducedferredoxin + Digalactosyldiacylglycerol (1-(9Z,12Z,15Z)-octadecatrienoyl,2-(4Z,7Z,10Z,13Z)-hexadecatetraenoyl, 18:3(9Z,12Z,15Z)/16:4(4Z,7Z,10Z,13Z)) (rxn34923; gapfilling)
4 NADPH + O2 + Oxidizedferredoxin + Digalactosyldiacylglycerol (1-(9Z)-octadecenoyl,2-(7Z)-hexadecenoyl, 18:1(9Z)/16:1(7Z)) => 2 H2O + 4 NADP + Reducedferredoxin + Digalactosyldiacylglycerol (1-(9Z)-octadecenoyl,2-(7Z,10Z)-hexadecadienoyl, 18:1(9Z)/16:2(7Z,10Z)) (rxn34924; gapfilling)
4 NADPH + O2 + Oxidizedferredoxin + Digalactosyldiacylglycerol (1-(9Z)-octadecenoyl,2-hexadecanoyl, 18:1(9Z)/16:0) => 2 H2O + 4 NADP + Reducedferredoxin + Digalactosyldiacylglycerol (1-(9Z,12Z)-octadecadienoyl,2-hexadecanoyl, 18:2(9Z,12Z)/16:0) (rxn34925; gapfilling)
4 NADPH + O2 + Oxidizedferredoxin + Digalactosyldiacylglycerol (1-(9Z)-octadecenoyl,2-(7Z)-hexadecenoyl, 18:1(9Z)/16:1(7Z)) => 2 H2O + 4 NADP + Reducedferredoxin + Digalactosyldiacylglycerol (1-(9Z,12Z)-octadecadienoyl,2-(7Z)-hexadecenoyl, 18:2(9Z,12Z)/16:1(7Z)) (rxn34926; gapfilling)
4 NADPH + O2 + Oxidizedferredoxin + Digalactosyldiacylglycerol (1-(9Z)-octadecenoyl,2-(9Z)-hexadecenoyl, 18:1(9Z)/16:1(9Z)) => 2 H2O + 4 NADP + Reducedferredoxin + Digalactosyldiacylglycerol (1-(9Z,12Z)-octadecadienoyl,2-(9Z)-hexadecenoyl, 18:2(9Z,12Z)/16:1(9Z)) (rxn34927; gapfilling)
4 NADPH + O2 + Oxidizedferredoxin + Digalactosyldiacylglycerol (1-(9Z)-octadecenoyl,2-(7Z,10Z)-hexadecadienoyl, 18:1(9Z)/16:2(7Z,10Z)) => 2 H2O + 4 NADP + Reducedferredoxin + Digalactosyldiacylglycerol (1-(9Z,12Z)-octadecadienoyl,2-(7Z,10Z)-hexadecadienoyl, 18:2(9Z,12Z)/16:2(7Z,10Z)) (rxn34928; gapfilling)
4 NADPH + O2 + Oxidizedferredoxin + Digalactosyldiacylglycerol (1-(9Z,12Z)-octadecadienoyl,2-(7Z)-hexadecenoyl, 18:2(9Z,12Z)/16:1(7Z)) => 2 H2O + 4 NADP + Reducedferredoxin + Digalactosyldiacylglycerol (1-(9Z,12Z)-octadecadienoyl,2-(7Z,10Z)-hexadecadienoyl, 18:2(9Z,12Z)/16:2(7Z,10Z)) (rxn34929; gapfilling)
4 NADPH + O2 + Oxidizedferredoxin + Digalactosyldiacylglycerol (1-(9Z)-octadecenoyl,2-(4Z,7Z,10Z)-hexadecatrienoyl, 18:1(9Z)/16:3(4Z,7Z,10Z)) => 2 H2O + 4 NADP + Reducedferredoxin + Digalactosyldiacylglycerol (1-(9Z,12Z)-octadecadienoyl,2-(4Z,7Z,10Z)-hexadecatrienoyl, 18:2(9Z,12Z)/16:3(4Z,7Z,10Z)) (rxn34930; gapfilling)
4 NADPH + O2 + Oxidizedferredoxin + Digalactosyldiacylglycerol (1-(9Z)-octadecenoyl,2-(7Z,10Z,13Z)-hexadecatrienoyl, 18:1(9Z)/16:3(7Z,10Z,13Z)) => 2 H2O + 4 NADP + Reducedferredoxin + Digalactosyldiacylglycerol (1-(9Z,12Z)-octadecadienoyl,2-(7Z,10Z,13Z)-hexadecatrienoyl, 18:2(9Z,12Z)/16:3(7Z,10Z,13Z)) (rxn34931; gapfilling)
2 NADH + O2 + 2 H+ + diacylglyceryl-N,N,N-trimethylhomoserine (16:0/18:2(9Z,12Z)) => 2 H2O + 2 NAD + diacylglyceryl-N,N,N-trimethylhomoserine (16:0/18:3(5Z,9Z,12Z)) (rxn34932; gapfilling)
2 NADH + O2 + 2 H+ + diacylglyceryl-N,N,N-trimethylhomoserine (18:1(11Z)/18:2(9Z,12Z)) => 2 H2O + 2 NAD + diacylglyceryl-N,N,N-trimethylhomoserine (18:1(11Z)/18:3(5Z,9Z,12Z)) (rxn34933; gapfilling)
2 NADH + O2 + 2 H+ + diacylglyceryl-N,N,N-trimethylhomoserine (18:1(9Z)/18:2(9Z,12Z)) => 2 H2O + 2 NAD + diacylglyceryl-N,N,N-trimethylhomoserine (18:1(9Z)/18:3(5Z,9Z,12Z)) (rxn34934; gapfilling)
2 NADH + O2 + 2 H+ + diacylglyceryl-N,N,N-trimethylhomoserine (18:2(9Z,12Z)/18:2(9Z,12Z)) => 2 H2O + 2 NAD + diacylglyceryl-N,N,N-trimethylhomoserine (18:2(9Z,12Z)/18:3(5Z,9Z,12Z)) (rxn34935; gapfilling)
2 NADH + O2 + 2 H+ + diacylglyceryl-N,N,N-trimethylhomoserine (16:0/18:1(9Z)) => 2 H2O + 2 NAD + diacylglyceryl-N,N,N-trimethylhomoserine (16:0/18:2(9Z,12Z)) (rxn34936; gapfilling)
2 NADH + O2 + 2 H+ + diacylglyceryl-N,N,N-trimethylhomoserine (16:0/18:3(5Z,9Z,12Z)) => 2 H2O + 2 NAD + diacylglyceryl-N,N,N-trimethylhomoserine (16:0/18:4(5Z,9Z,12Z,15Z)) (rxn34937; gapfilling)
2 NADH + O2 + 2 H+ + diacylglyceryl-N,N,N-trimethylhomoserine (18:1(11Z)/18:1(9Z)) => 2 H2O + 2 NAD + diacylglyceryl-N,N,N-trimethylhomoserine (18:1(11Z)/18:2(9Z,12Z)) (rxn34938; gapfilling)
2 NADH + O2 + 2 H+ + diacylglyceryl-N,N,N-trimethylhomoserine (18:1(11Z)/18:3(5Z,9Z,12Z)) => 2 H2O + 2 NAD + diacylglyceryl-N,N,N-trimethylhomoserine (18:1(11Z)/18:4(5Z,9Z,12Z,15Z)) (rxn34939; gapfilling)
2 NADH + O2 + 2 H+ + diacylglyceryl-N,N,N-trimethylhomoserine (18:1(9Z)/18:1(9Z)) => 2 H2O + 2 NAD + diacylglyceryl-N,N,N-trimethylhomoserine (18:1(9Z)/18:2(9Z,12Z)) (rxn34940; gapfilling)
2 NADH + O2 + 2 H+ + diacylglyceryl-N,N,N-trimethylhomoserine (18:1(9Z)/18:3(5Z,9Z,12Z)) => 2 H2O + 2 NAD + diacylglyceryl-N,N,N-trimethylhomoserine (18:1(9Z)/18:4(5Z,9Z,12Z,15Z)) (rxn34941; gapfilling)
2 NADH + O2 + 2 H+ + diacylglyceryl-N,N,N-trimethylhomoserine (18:1(9Z)/18:1(11Z)) => 2 H2O + 2 NAD + diacylglyceryl-N,N,N-trimethylhomoserine (18:2(9Z,12Z)/18:1(11Z)) (rxn34942; gapfilling)
2 NADH + O2 + 2 H+ + diacylglyceryl-N,N,N-trimethylhomoserine (18:1(9Z)/18:1(9Z)) => 2 H2O + 2 NAD + diacylglyceryl-N,N,N-trimethylhomoserine (18:2(9Z,12Z)/18:1(9Z)) (rxn34943; gapfilling)
2 NADH + O2 + 2 H+ + diacylglyceryl-N,N,N-trimethylhomoserine (18:2(9Z,12Z)/18:1(9Z)) => 2 H2O + 2 NAD + diacylglyceryl-N,N,N-trimethylhomoserine (18:2(9Z,12Z)/18:2(9Z,12Z)) (rxn34944; gapfilling)
2 NADH + O2 + 2 H+ + diacylglyceryl-N,N,N-trimethylhomoserine (18:1(9Z)/18:2(9Z,12Z)) => 2 H2O + 2 NAD + diacylglyceryl-N,N,N-trimethylhomoserine (18:2(9Z,12Z)/18:2(9Z,12Z)) (rxn34945; gapfilling)
2 NADH + O2 + 2 H+ + diacylglyceryl-N,N,N-trimethylhomoserine (18:1(9Z)/18:3(5Z,9Z,12Z)) => 2 H2O + 2 NAD + diacylglyceryl-N,N,N-trimethylhomoserine (18:2(9Z,12Z)/18:3(5Z,9Z,12Z)) (rxn34946; gapfilling)
2 NADH + O2 + 2 H+ + diacylglyceryl-N,N,N-trimethylhomoserine (18:1(9Z)/18:4(5Z,9Z,12Z,15Z)) => 2 H2O + 2 NAD + diacylglyceryl-N,N,N-trimethylhomoserine (18:2(9Z,12Z)/18:4(5Z,9Z,12Z,15Z)) (rxn34947; gapfilling)

These steps belong to the pathway Other reactions. (part 33 of 37)